MNXR154194: N acetylgalactosamine PTS

Reaction: N Acetyl D galactosamine [side 1] + phosphoenolpyruvate [side 2] = N Acetyl D galactosamine 6 phosphate [side 2] + pyruvate [side 2]
Not balanced or not checked. Transport between compartments.
Compounds:
- N Acetyl D galactosamine (MNXM1092509; biggM:acgala)
- phosphoenolpyruvate (MNXM73; chebi:58702), C3H2O6P, charge -3, SMILES C=C(OP(=O)([O-])[O-])C(=O)[O-]
- N Acetyl D galactosamine 6 phosphate (MNXM1107575; biggM:acgal6p)
- pyruvate (MNXM23; chebi:15361), C3H3O3, charge -1, SMILES CC(=O)C(=O)[O-]

The same reaction in each source database:
- BiGG ACGALpts (N acetylgalactosamine PTS): Pyruvate [cytosol] + N Acetyl D galactosamine 6 phosphate C8H16NO9P [cytosol] = Phosphoenolpyruvate [cytosol] + N Acetyl D galactosamine [extracellular]
